Atropine
KEGG compound C01479
Also called: dl-Hyoscyamine

Properties
* Formula: C17H23NO3
* Exact mass: 289.1678
* Mol weight: 289.37

Reactions
* Atropine + H2O <=> Tropine + Tropate (R03563, EC 3.1.1.10)

Pathways
* Tropane, piperidine and pyridine alkaloid biosynthesis (map00960)
* Biosynthesis of secondary metabolites (map01110)

Classification
* Phytochemical compounds > Alkaloids > Alkaloids derived from ornithine > Tropane alkaloids
* Natural toxins > Phytotoxins > Alkaloids > Tropan alkaloids

Comment
* Same as: D00113

Cross-references
* CAS: 51-55-8
* PubChem: 4651
* ChEBI: 16684 78734
* KNApSAcK: C00002277
* J-GLOBAL: J231.179H
